Plasminogen-binding protein PgbA (gene PGBA, UniProt Q9ZLW8, HMDBP13504)

Organism: Helicobacter pylori J99
Specific function: Binds plasminogen, specifically, and in a concentration and lysine-dependent manner. Plasminogen is the precursor of plasmin, a serine protease that cleaves fibrin, fibronectin, laminin and vitronectin. Acquisition of plasminogen/plasmin could enable H.pylori to degrade host components (By similarity).
Domains: PGBA_C (PF15437), PGBA_N (PF15436)

Associated metabolites:
Fibrin

Gene Ontology:
Cellular component: cell surface

References:
PMID 9923682